MNXR156449: Exchange of 5, 12, 20-Trihete

Reaction: 20-hydroxy-leukotriene B4 (MNXM727151) [side 1] = 20-hydroxy-leukotriene B4 (MNXM727151) [side 2]
Mass and charge balanced. Transport between compartments.
Compounds:
- 20-hydroxy-leukotriene B4 (MNXM727151; chebi:57460), C20H31O5, charge -1, SMILES O=C([O-])CCC[C@H](O)/C=C\C=C\C=C\[C@H](O)C/C=C\CCCCCO

The same reaction in each source database:
- BiGG EX_CE6247_e (Exchange of 5, 12, 20-Trihete): 5,12,20-TriHETE [model boundary] = 5,12,20-TriHETE [extracellular]
- BiGG EX_leuktrB4woh_e (Exchnage for W-Hydroxyl Leukotriene B4): W-hydroxyl leukotriene B4 [model boundary] = W-hydroxyl leukotriene B4 [extracellular]
